N,N'-monomethylenebis(pyridiniumaldoxime)
Mus musculus, Comparative Toxicogenomics Database, MeSH C005514

Effects on cell and tissue processes:
- N,N'-monomethylenebis(pyridiniumaldoxime) results in decreased cellular response to acetylcholine, in Foot, Muscles (PMID 32691075)
- N,N'-monomethylenebis(pyridiniumaldoxime) results in decreased cellular response to nicotine, in Foot, Muscles (PMID 32691075)
